CARD18 (caspase recruitment domain family, member 18)
Signalling relations curated in SPIKE. Organism: Homo sapiens.

Downstream: CARD18 inhibits (-) CASP1 by physical interaction [Druilhe 2001, PMID 11536016]
Interacts with: CARD8 (IP) [PMID 11821383]